# NECTIN signalling
Organism: Homo sapiens
Source: CellChatDB v2

Ligand -> receptor pairs (+ joins subunits):
1. NECTIN1 -> CADM3 (cell-cell contact; PMID 23027581)
2. NECTIN1 -> NECTIN4 (cell-cell contact; PMID 23027581)
3. NECTIN3 -> NECTIN1 (cell-cell contact; PMID 23027581)
4. NECTIN3 -> NECTIN2 (cell-cell contact; PMID 23027581)
5. NECTIN3 -> PVR (cell-cell contact; PMID 23027581)
6. NECTIN3 -> TIGIT (cell-cell contact; KEGG: hsa04514; PMID 1313846)
7. NECTIN2 -> CD226 (cell-cell contact; KEGG: hsa04514)
8. NECTIN2 -> TIGIT (cell-cell contact; KEGG: hsa04514)

Ligand-side genes: NECTIN1 (Nectin-1); NECTIN2 (Nectin-2); NECTIN3 (Nectin-3)
Receptor genes: CADM3 (Cell adhesion molecule 3); CD226 (CD226 antigen); NECTIN1 (Nectin-1); NECTIN2 (Nectin-2); NECTIN4 (Nectin-4); PVR (Poliovirus receptor); TIGIT (T-cell immunoreceptor with Ig and ITIM domains)